Text mining of the figure suggests these Homo sapiens genes: WNT1, DKK3, WIF1, RAC1, APC2, RHOA, AXIN1, CTNNB1

Caption: Up-regulated aqueous humor proteins are indicated in red and might have dramatic effects on Wnt-signaling in the context of POAG. JNK: c-Jun N-terminal kinases; GSK3: Glycogen synthase kinase-3; APC2: APC regulator of Wnt signaling pathway 2; Rac: Rho family of GTPases.
Paper: Proteome alterations in aqueous humour of primary open angle glaucoma patients. Hanhan Liu, et al. Int J Ophthalmol. 2020;13(1):176-179. PMC6942938, Figure 1
Pathway figure: Proteome alterations in aqueous humour of primary open angle glaucoma patients
